hematide
Rattus norvegicus, Comparative Toxicogenomics Database, MeSH C514771

Effects on cell and tissue processes:
- [hematide analog binds to and results in increased activity of EPOR protein] which affects positive regulation of erythrocyte differentiation, in Erythrocytes (PMID 23911802)
